Physostigmine
Macaca mulatta, Comparative Toxicogenomics Database, MeSH D010830

Physostigmine results in decreased activity of protein:
- ACHE (PMID 21414391)

Interactions in context:
- Physostigmine inhibits the reaction [Soman results in decreased activity of ACHE protein] (PMID 21414391)
